Organism: Salmonella typhimurium (strain LT2 / SGSC1412 / ATCC 700720)

Sub-pathway: dTMP from thymine
Step 1 of 2: Thymidine phosphorylase, gene deoA (STM4568), UniProt Q7CP66, EC 2.4.2.4
  thymidine + phosphate = 2-deoxy-alpha-D-ribose 1-phosphate + thymine [RHEA:16037]
  Function: The enzymes which catalyze the reversible phosphorolysis of pyrimidine nucleosides are involved in the degradation of these compounds and in their utilization as carbon and energy sources, or in the rescue of pyrimidine bases for nucleotide synthesis.
  Evidence for the pathway: by sequence model

Pathway: dTMP biosynthesis via salvage pathway (pyrimidine metabolism) in Salmonella typhimurium (strain LT2 / SGSC1412 / ATCC 700720).
